Reactions of EC class no EC number outside named pathways (BKMS-react) (part 4 of 12)

515. 1,2,3,4-Tetrahydro-alpha,7-dihydroxy-beta-(hydroxymethyl)-9-methoxy-3,4-dioxocyclopenta[c][1]benzopyran-6-propanal <=> 6-[2,3-Dihydroxy-1-(hydroxymethyl)propyl]-1,2-dihydro-7-hydroxy-9-methoxy-cyclopenta[c][1]benzopyran-3,4-dione
   enzyme: no enzyme assigned
   note: natural substrates
   ids: 
516. alpha-(1,2-Dihydroxyethyl)-1,2,3,4-tetrahydro-7-hydroxy-9-methoxy-3,4-dioxocyclopenta[c][1]benzopyran-6-acetaldehyde <=> 6-[2,3-Dihydroxy-1-(hydroxymethyl)propyl]-1,2-dihydro-7-hydroxy-9-methoxy-cyclopenta[c][1]benzopyran-3,4-dione
   enzyme: no enzyme assigned
   note: natural substrates
   ids: 
517. Apoferritin + n Fe3+ <=> Ferritin
   enzyme: no enzyme assigned
   note: natural substrates
   ids: 
518. 4-(N-Nitrosomethylamino)-1-(3-pyridyl)-1-butanone <=> 4-(Methylnitrosamino)-1-(1-oxido-3-pyridinyl)-1-butanone
   enzyme: no enzyme assigned
   note: natural substrates
   ids: 
519. 4-(Methylnitrosamino)-1-(3-pyridyl)-1-butanol <=> 4-(Methylnitrosamino)-1-(3-pyridyl-N-oxide)-1-butanol
   enzyme: no enzyme assigned
   note: natural substrates
   ids: 
520. 4-Hydroxy-1-(3-pyridinyl)-1-butanone <=> 3-Succinoylpyridine
   enzyme: no enzyme assigned
   note: natural substrates
   ids: 
521. 5-(3-Pyridyl)-2-hydroxytetrahydrofuran <=> gamma-Hydroxy-3-pyridinebutanoate
   enzyme: no enzyme assigned
   note: natural substrates
   ids: 
522. 1-(3-Pyridinyl)-1,4-butanediol <=> gamma-Hydroxy-3-pyridinebutanoate
   enzyme: no enzyme assigned
   note: natural substrates
   ids: 
523. Secondary alcohol <=> Ketone
   enzyme: no enzyme assigned
   note: natural substrates
   ids: 
524. Ketone <=> Diketone
   enzyme: no enzyme assigned
   note: natural substrates
   ids: 
525. 6-Hydroxypseudooxynicotine + 2 H2O <=> 6-Hydroxy-3-succinoylpyridine + Methylamine
   enzyme: no enzyme assigned
   note: natural substrates, multi-step reaction
   ids: 
526. Protein C-terminal S-farnesyl-L-cysteine methyl ester <=> Farnesylcysteine
   enzyme: no enzyme assigned
   note: natural substrates, protein
   ids: 
527. 2-trans,6-trans-Farnesal <=> (2E,6E)-Farnesol
   enzyme: no enzyme assigned
   note: natural substrates
   ids: 
528. Proansamitocin <=> 19-Chloroproansamitocin
   enzyme: no enzyme assigned
   note: natural substrates
   ids: 
529. 19-Chloroproansamitocin <=> 20-O-Methyl-19-chloroproansamitocin
   enzyme: no enzyme assigned
   note: natural substrates
   ids: 
530. N-Demethyl-desepoxyansamitocin P-3 <=> N-Demethylansamitocin P-3
   enzyme: no enzyme assigned
   note: natural substrates
   ids: 
531. Delta4-Dafachronic acid <=> Androstenedione
   enzyme: no enzyme assigned
   note: natural substrates, multi-step reaction
   ids: 
532. (Z)-3-Peroxyaminoacrylate <=> Aminoacrylate
   enzyme: no enzyme assigned
   note: natural substrates
   ids: 
533. (Z)-2-Methylbutanal oxime + NADPH + H+ + Oxygen <=> (2R)-2-Hydroxy-2-methylbutanenitrile + NADP+ + 2 H2O
   enzyme: no enzyme assigned
   note: natural substrates
   ids: 
534. (Z)-2-Methylpropanal oxime + NADPH + H+ + Oxygen <=> Acetone cyanohydrin + NADP+ + 2 H2O
   enzyme: no enzyme assigned
   note: natural substrates
   ids: 
535. 2 L-Arginine + 3 NADH + 3 H+ + 4 Oxygen <=> 2 L-Citrulline + 2 Nitric oxide + 3 NAD+ + 4 H2O
   enzyme: no enzyme assigned
   note: natural substrates, multi-step reaction
   ids: 
536. L-Arginine + Oxygen + NADH + H+ <=> N(omega)-Hydroxyarginine + NAD+ + H2O
   enzyme: no enzyme assigned
   note: natural substrates
   ids: 
537. 2 N(omega)-Hydroxyarginine + NADH + H+ + 2 Oxygen <=> 2 L-Citrulline + 2 Nitric oxide + NAD+ + 2 H2O
   enzyme: no enzyme assigned
   note: natural substrates
   ids: 
538. Sulfite + 3 NADH + 3 H+ <=> Hydrogen sulfide + 3 NAD+ + 3 H2O
   enzyme: no enzyme assigned
   note: natural substrates
   ids: 
539. Tetrathionate + 2 e- <=> 2 Thiosulfate
   enzyme: no enzyme assigned
   note: natural substrates
   ids: 
540. Thiosulfate + 5 H2O + 8 Ferricytochrome c <=> 2 Sulfate + 8 Ferrocytochrome c + 10 H+
   enzyme: no enzyme assigned
   note: natural substrates, protein
   ids: 
541. Acetyl-CoA + Tetrahydrosarcinapterin <=> CoA + 5-Methyl-H4SPT + CO
   enzyme: no enzyme assigned
   note: natural substrates, multi-step reaction
   ids: 
542. 13-Desoxypaxilline + NADPH + Oxygen + H+ <=> Paspalicine + NADP+ + 2 H2O
   enzyme: no enzyme assigned
   note: natural substrates
   ids: 
543. Paspaline B <=> Terpendole G
   enzyme: no enzyme assigned
   note: natural substrates
   ids: 
544. Terpendole C <=> Terpendole K
   enzyme: no enzyme assigned
   note: natural substrates
   ids: 
545. 7-Oxoheptanoic acid <=> 7-Mercaptoheptanoic acid
   enzyme: no enzyme assigned
   note: natural substrates
   ids: 
546. Terpendole E <=> Terpendole G
   enzyme: no enzyme assigned
   note: natural substrates
   ids: 
547. Terpendole G <=> Terpendole B
   enzyme: no enzyme assigned
   note: natural substrates
   ids: 
548. S-Sulfo-L-cysteine + Glutaredoxin <=> L-Cysteine + Sulfite + Glutaredoxin disulfide
   enzyme: no enzyme assigned
   note: natural substrates
   ids: 
549. beta-Paxitriol <=> Paxilline
   enzyme: no enzyme assigned
   note: natural substrates
   ids: 
550. (1'S,5'S)-Averufin + NADPH + H+ + Oxygen <=> 1'-Hydroxyversicolorone + NADP+ + H2O
   enzyme: no enzyme assigned
   note: natural substrates
   ids: 
551. Versicolorin B + Oxygen + NADPH + H+ <=> Versicolorin A + NADP+ + 2 H2O
   enzyme: no enzyme assigned
   note: natural substrates
   ids: 
552. Versicolorin A <=> 6-Demethylsterigmatocystin
   enzyme: no enzyme assigned
   note: natural substrates, multi-step reaction
   ids: 
553. beta-Paxitriol <=> Penitrem D
   enzyme: no enzyme assigned
   note: natural substrates
   ids: 
554. beta-Paxitriol <=> Janthitrem C
   enzyme: no enzyme assigned
   note: natural substrates
   ids: 
555. 12-Demethyl-11,12-dehydropaspaline <=> Terpendole B
   enzyme: no enzyme assigned
   note: natural substrates
   ids: 
556. Terpendole B <=> 13-Desoxyterpendole I
   enzyme: no enzyme assigned
   note: natural substrates
   ids: 
557. (Z)-Phenylacetaldehyde oxime + NADPH + Oxygen + H+ <=> Mandelonitrile + NADP+ + 2 H2O
   enzyme: no enzyme assigned
   note: natural substrates
   ids: 
558. L-Tryptophan + L-Proline + 2 ATP <=> Brevianamide F + 2 AMP + 2 Diphosphate
   enzyme: no enzyme assigned
   note: natural substrates
   ids: 
559. Pyridoxal phosphate + L-Histidine <=> 4-Amino-2-methyl-5-(phosphooxymethyl)pyrimidine
   enzyme: no enzyme assigned
   note: natural substrates
   ids: 
560. ADP-5-ethyl-4-methylthiazole-2-carboxylate + H2O <=> 2-(2-Carboxy-4-methylthiazol-5-yl)ethyl phosphate + AMP
   enzyme: no enzyme assigned
   note: natural substrates
   ids: 
561. cis-Dec-3-enoyl-[acp] <=> n-7 Unsaturated acyl-[acyl-carrier protein]
   enzyme: no enzyme assigned
   note: natural substrates, multi-step reaction, generic, protein
   ids: 
562. Miltiradiene <=> Abieta-8,11,13-triene
   enzyme: no enzyme assigned
   note: natural substrates
   ids: 
563. (5R)-Carbapen-2-em-3-carboxylate + L-Cysteine <=> Carbapenem biosynthesis intermediate 1 + CO2
   enzyme: no enzyme assigned
   note: natural substrates
   ids: 
564. Carbapenem biosynthesis intermediate 5 <=> 2,3-Dihydrothienamycin
   enzyme: no enzyme assigned
   note: natural substrates
   ids: 
565. Carbapenem biosynthesis intermediate 5 <=> 8-Dehydroxythienamycin
   enzyme: no enzyme assigned
   note: natural substrates
   ids: 
566. 8-Dehydroxythienamycin <=> Thienamycin
   enzyme: no enzyme assigned
   note: natural substrates
   ids: 
567. Carbapenem biosynthesis intermediate 6 + Pantetheine <=> OA-6129 A
   enzyme: no enzyme assigned
   note: natural substrates
   ids: 
568. OA-6129 B2 <=> OA-6129 B1
   enzyme: no enzyme assigned
   note: natural substrates
   ids: 
569. Carbapenem biosynthesis intermediate 2 <=> Carbapenem biosynthesis intermediate 3
   enzyme: no enzyme assigned
   note: natural substrates
   ids: 
570. Carbapenem biosynthesis intermediate 3 <=> Carbapenem biosynthesis intermediate 4
   enzyme: no enzyme assigned
   note: natural substrates
   ids: 
571. Carbapenem biosynthesis intermediate 4 <=> Carbapenem biosynthesis intermediate 5
   enzyme: no enzyme assigned
   note: natural substrates
   ids: 
572. Carbapenem biosynthesis intermediate 3 <=> Northienamycin
   enzyme: no enzyme assigned
   note: natural substrates
   ids: 
573. 3-Hydroxyisovaleryl-CoA <=> 3-Hydroxyisovalerate
   enzyme: no enzyme assigned
   note: natural substrates
   ids: 
574. Glycerophosphoglycoglycerolipid <=> Lipoteichoic acid
   enzyme: no enzyme assigned
   note: natural substrates, multi-step reaction
   ids: 
575. 5 ATP + 3 L-4-Hydroxyphenylglycine + L-Arginine + L-Serine + H2O <=> 5 AMP + 5 Diphosphate + Nocardicin G + L-4-Hydroxyphenylglycyl-L-arginine
   enzyme: no enzyme assigned
   note: natural substrates
   ids: 
576. N-Acetyl-L-2-amino-6-oxopimelate <=> Tabtoxin biosynthesis intermediate 1
   enzyme: no enzyme assigned
   note: natural substrates
   ids: 
577. Tabtoxin biosynthesis intermediate 1 <=> Tabtoxin biosynthesis intermediate 2
   enzyme: no enzyme assigned
   note: natural substrates
   ids: 
578. Tabtoxin biosynthesis intermediate 2 <=> Tabtoxin biosynthesis intermediate 3
   enzyme: no enzyme assigned
   note: natural substrates
   ids: 
579. Tabtoxin biosynthesis intermediate 4 + L-Threonine <=> Tabtoxin biosynthesis intermediate 5
   enzyme: no enzyme assigned
   note: natural substrates
   ids: 
580. Tabtoxin biosynthesis intermediate 5 <=> Tabtoxin biosynthesis intermediate 6
   enzyme: no enzyme assigned
   note: natural substrates
   ids: 
581. Tabtoxin biosynthesis intermediate 6 <=> Tabtoxin
   enzyme: no enzyme assigned
   note: natural substrates
   ids: 
582. Nocardicin G <=> Nocardicin E
   enzyme: no enzyme assigned
   note: natural substrates
   ids: 
583. L-Arginine <=> N(omega)-Hydroxyarginine
   enzyme: no enzyme assigned
   note: natural substrates
   ids: 
584. dTDP-3-O-methyl-4-oxo-2,6-dideoxy-L-mannose <=> dTDP-L-oleandrose
   enzyme: no enzyme assigned
   note: natural substrates
   ids: 
585. dTDP-3-N,N-dimethylamino-4-oxo-2,3,6-trideoxy-L-allose <=> dTDP-L-megosamine
   enzyme: no enzyme assigned
   note: natural substrates
   ids: 
586. 3-[(1E,4R)-4-Hydroxycyclohex-2-en-1-ylidene]-2-oxopropanoate <=> (3E)-3-[(1R,5R,6S)-5-Hydroxy-7-oxabicyclo[4.1.0]heptan-2-ylidene]-2-oxopropanoate
   enzyme: no enzyme assigned
   note: natural substrates
   ids: 
587. Terpentetriene <=> Terpentecin
   enzyme: no enzyme assigned
   note: natural substrates
   ids: 
588. 2,6-Dichloro-p-benzoquinone + NADH + H+ <=> 2,6-Dichlorohydroquinone + NAD+
   enzyme: no enzyme assigned
   note: natural substrates
   ids: 
589. 2,5-Dichloro-p-benzoquinone + NADH + H+ <=> 2,5-Dichlorohydroquinone + NAD+
   enzyme: no enzyme assigned
   note: natural substrates
   ids: 
590. 7-Chloro-L-tryptophan + Oxygen <=> Monodechloroaminopyrrolnitrin + CO2 + 2 H2O
   enzyme: no enzyme assigned
   note: natural substrates
   ids: 
591. Ribosylhopane <=> Bacteriohopanetetrol
   enzyme: no enzyme assigned
   note: natural substrates
   ids: 
592. Bacteriohopanetetrol + UDP-N-acetyl-alpha-D-glucosamine <=> Bacteriohopanetetrol-acetylglucosamine + UDP
   enzyme: no enzyme assigned
   note: natural substrates
   ids: 
593. Bacteriohopanetetrol-acetylglucosamine + H2O <=> Bacteriohopanetetrol-glucosamine + Acetate
   enzyme: no enzyme assigned
   note: natural substrates
   ids: 
594. Bacteriohopanetetrol-glucosamine <=> Bacteriohopanetetrol cyclitol ether
   enzyme: no enzyme assigned
   note: natural substrates
   ids: 
595. Ribosylhopane + L-Glutamate <=> Aminobacteriohopanetriol + 2-Oxoglutarate
   enzyme: no enzyme assigned
   note: natural substrates
   ids: 
596. 2 IPA imine <=> Chromopyrrolate
   enzyme: no enzyme assigned
   note: natural substrates
   ids: 
597. Holyrine A <=> O-Demethyl-N-demethyl-staurosporine
   enzyme: no enzyme assigned
   note: natural substrates
   ids: 
598. O-Demethyl-N-demethyl-staurosporine <=> 3'-Demethylstaurosporine
   enzyme: no enzyme assigned
   note: natural substrates
   ids: 
599. 2 IPA imine <=> Protodeoxyviolaceinic acid
   enzyme: no enzyme assigned
   note: natural substrates
   ids: 
600. dTDP-3-amino-2,3,6-trideoxy-4-keto-D-glucose <=> dTDP-3-amino-4-oxo-2,3,6-trideoxy-L-allose
   enzyme: no enzyme assigned
   note: natural substrates
   ids: 
601. dTDP-3-amino-4-oxo-2,3,6-trideoxy-L-allose <=> dTDP-L-ristosamine
   enzyme: no enzyme assigned
   note: natural substrates
   ids: 
602. Pseudooxynicotine + H2O <=> 3-Succinoylpyridine + Methylamine
   enzyme: no enzyme assigned
   note: natural substrates, multi-step reaction
   ids: 
603. 4-Hydroxy-3-methylbenzoate <=> 4-Hydroxyisophthalate
   enzyme: no enzyme assigned
   note: natural substrates, multi-step reaction
   ids: 
604. Valienone 7-phosphate <=> 1-epi-Valienol 7-phosphate
   enzyme: no enzyme assigned
   note: natural substrates
   ids: 
605. Valienone 7-phosphate <=> Validone 7-phosphate
   enzyme: no enzyme assigned
   note: natural substrates
   ids: 
606. Validone 7-phosphate <=> Validamine 7-phosphate
   enzyme: no enzyme assigned
   note: natural substrates
   ids: 
607. 5-epi-Valiolol 7-phosphate <=> 1-epi-Valienol 7-phosphate
   enzyme: no enzyme assigned
   note: natural substrates
   ids: 
608. 1-epi-Valienol 7-phosphate <=> 1,7-Diphospho-1-epi-valienol
   enzyme: no enzyme assigned
   note: natural substrates
   ids: 
609. dTDP-acarviose-7-phosphate <=> Acarbose 7IV-phosphate
   enzyme: no enzyme assigned
   note: natural substrates
   ids: 
610. 1-epi-Valienol 7-phosphate <=> 1-epi-Valienol 1-phosphate
   enzyme: no enzyme assigned
   note: natural substrates
   ids: 
611. 2-Amino-5-epi-valiolone <=> 2-Aminovalienone
   enzyme: no enzyme assigned
   note: natural substrates
   ids: 
612. 5-epi-Valiolone <=> 2-Keto-5-epi-valiolone
   enzyme: no enzyme assigned
   note: natural substrates
   ids: 
613. 2-Keto-5-epi-valiolone <=> 2-Amino-5-epi-valiolone
   enzyme: no enzyme assigned
   note: natural substrates
   ids: 
614. Cetoniacytone B <=> Cetoniacytone A
   enzyme: no enzyme assigned
   note: natural substrates
   ids: 
615. Paromamine + S-Adenosyl-L-methionine + Reduced acceptor <=> 4'-Oxolividamine + L-Methionine + 5'-Deoxyadenosine + Acceptor + H2O
   enzyme: no enzyme assigned
   note: natural substrates, generic
   ids: 
616. Neamine + S-Adenosyl-L-methionine + Reduced acceptor <=> 4'-Oxonebramine + L-Methionine + 5'-Deoxyadenosine + Acceptor + H2O
   enzyme: no enzyme assigned
   note: natural substrates, generic
   ids: 
617. Paromomycin II <=> 5'''-epi-Lividomycin B
   enzyme: no enzyme assigned
   note: natural substrates
   ids: 
618. Gentamicin X2 + FAD <=> 6'-Oxogentamicin X2 + FADH2
   enzyme: no enzyme assigned
   note: natural substrates
   ids: 
619. Antibiotic G-418 + FAD <=> 6'-Oxo-G418 + FADH2
   enzyme: no enzyme assigned
   note: natural substrates
   ids: 
620. Antibiotic JI-20B <=> Antibiotic JI-20Ba
   enzyme: no enzyme assigned
   note: natural substrates
   ids: 
621. Antibiotic JI-20A <=> Gentamicin C1a
   enzyme: no enzyme assigned
   note: natural substrates
   ids: 
622. Antibiotic JI-20Ba <=> Gentamicin C2a
   enzyme: no enzyme assigned
   note: natural substrates
   ids: 
623. Antibiotic JI-20B <=> Gentamicin C2
   enzyme: no enzyme assigned
   note: natural substrates
   ids: 
624. Acarbose 7IV-phosphate <=> Acarbose
   enzyme: no enzyme assigned
   note: natural substrates
   ids: 
625. Pentalen-13-al <=> 1-Deoxypentalenate
   enzyme: no enzyme assigned
   note: natural substrates
   ids: 
626. 3-(1-Carboxyvinyloxy)anthranilate <=> 3,4-Dihydro-2-methylene-3-oxo-2H-1,4-benzoxazine-5-carboxylate
   enzyme: no enzyme assigned
   note: natural substrates
   ids: 
627. 3,4-Dihydro-7-methoxy-2-methylene-3-oxo-2H-1,4-benzoxazine-5-carboxylic acid <=> 3,4-Dihydro-7-methoxy-2-methylene-3-oxo-2H-1,4-benzoxazine-5-carbonyl-CoA
   enzyme: no enzyme assigned
   note: natural substrates
   ids: 
628. (S)-beta-Tyrosyl-[pcp] <=> 3-(4-Hydroxyphenyl)-3-oxopropanoyl-[pcp]
   enzyme: no enzyme assigned
   note: natural substrates
   ids: 
629. 3-Hydroxy-6,7,8-trimethoxy-2-naphthoate <=> 3-Hydroxy-7,8-dimethoxy-6-isopropoxy-2-naphthoate
   enzyme: no enzyme assigned
   note: natural substrates
   ids: 
630. 3-Hydroxy-7,8-dimethoxy-6-isopropoxy-2-naphthoate + CoA <=> 3-Hydroxy-7,8-dimethoxy-6-isopropoxy-2-naphthoyl-CoA
   enzyme: no enzyme assigned
   note: natural substrates
   ids: 
631. 2-Methoxyorsellinate-[acp] + Iodide <=> 5-Iodo-2-methoxyorsellinate-[acp]
   enzyme: no enzyme assigned
   note: natural substrates
   ids: 
632. 4-Deoxy-4-thio-alpha-D-digitoxosyl-calicheamicin T0 + 5-Iodo-2,3-dimethoxyorsellinate-[acp] <=> Calicheamicin PsAg + Acyl-carrier protein
   enzyme: no enzyme assigned
   note: natural substrates, protein
   ids: 
633. D-Mannose 1-phosphate <=> NDP-D-mannose
   enzyme: no enzyme assigned
   note: natural substrates
   ids: 
634. NDP-D-mannose <=> NDP-4-oxo-6-deoxy-D-mannose
   enzyme: no enzyme assigned
   note: natural substrates
   ids: 
635. NDP-4-oxo-6-deoxy-D-mannose <=> NDP-2,6-dideoxy-D-glycero-hex-2-enos-4-ulose
   enzyme: no enzyme assigned
   note: natural substrates
   ids: 
636. NDP-2,6-dideoxy-D-glycero-hex-2-enos-4-ulose <=> NDP-2-amino-4-oxo-2,6-dideoxy-D-galactose
   enzyme: no enzyme assigned
   note: natural substrates
   ids: 
637. NDP-2-amino-4-oxo-2,6-dideoxy-D-galactose <=> NDP-2-amino-2,6-dideoxy-D-galactose
   enzyme: no enzyme assigned
   note: natural substrates
   ids: 
638. 8 Malonyl-CoA + 7 NADPH + 7 H+ + Acyl-carrier protein <=> 3-Hydroxyhexadeca-4,6,8,10,12,14-hexaenoyl-[acp] + 8 CoA + 8 CO2 + 6 H2O + 7 NADP+
   enzyme: no enzyme assigned
   note: natural substrates, protein
   ids: 
639. 3-Hydroxyhexadeca-4,6,8,10,12,14-hexaenoyl-[acp] <=> 1,3,5,7,9,11,13-Pentadecaheptaene + CO2 + Acyl-carrier protein
   enzyme: no enzyme assigned
   note: natural substrates, protein
   ids: 
640. dTDP-4-oxo-5-C-methyl-L-rhamnose <=> dTDP-4-amino-4,6-dideoxy-5-C-methyl-D-allose
   enzyme: no enzyme assigned
   note: natural substrates
   ids: 
641. dTDP-3-methyl-4-oxo-alpha-D-ribopyranose <=> dTDP-madurosamine
   enzyme: no enzyme assigned
   note: natural substrates
   ids: 
642. dTDP-4-oxo-2,6-dideoxy-D-allose <=> dTDP-4-deoxy-4-thio-alpha-D-digitoxose
   enzyme: no enzyme assigned
   note: natural substrates
   ids: 
643. 2-Acetamidoethylphosphonate <=> N-Ethylacetamide
   enzyme: no enzyme assigned
   note: natural substrates
   ids: 
644. Bialaphos <=> L-Phosphinothricin
   enzyme: no enzyme assigned
   note: natural substrates
   ids: 
645. Valienone 7-phosphate <=> Valienol 7-phosphate
   enzyme: no enzyme assigned
   note: natural substrates
   ids: 
646. 2-Methyl-3-n-amyl-dihydropyrrole + FAD <=> 2-Methyl-3-n-amyl-pyrrole + FADH2
   enzyme: no enzyme assigned
   note: natural substrates
   ids: 
647. Dodecanoic acid + Malonyl-CoA + Glycine <=> 4-Keto-2-undecylpyrroline + 2 H2O + 2 CO2 + CoA
   enzyme: no enzyme assigned
   note: natural substrates, multi-step reaction
   ids: 
648. Pyrrolyl-2-carboxyl-S-[acyl-carrier protein] + Malonyl-CoA + L-Serine <=> 4-Hydroxy-2,2'-bipyrrole-5-methanol + CoA + Acyl-carrier protein + 2 CO2 + H2O
   enzyme: no enzyme assigned
   note: natural substrates, generic, protein
   ids: 
649. Malonyl-CoA + Acetyl-CoA <=> Dodecanoyl-[acyl-carrier protein]
   enzyme: no enzyme assigned
   note: natural substrates, multi-step reaction, generic, protein
   ids: 
650. 6-O-Methyl-N-deacetylisoipecoside aglycon <=> Protoemetine
   enzyme: no enzyme assigned
   note: natural substrates
   ids: 
651. Itaconate <=> 2-Hydroxyparaconate
   enzyme: no enzyme assigned
   note: natural substrates
   ids: 
652. Noroxopluviine <=> Caranine
   enzyme: no enzyme assigned
   note: natural substrates, multi-step reaction
   ids: 
653. Caranine <=> Lycorine
   enzyme: no enzyme assigned
   note: natural substrates
   ids: 
654. (4aR,10bS)-Noroxomaritidine <=> (4aR,10bS)-Normaritidine
   enzyme: no enzyme assigned
   note: natural substrates
   ids: 
655. (4aR,10bS)-Noroxomaritidine <=> Elwesine
   enzyme: no enzyme assigned
   note: natural substrates
   ids: 
656. (4aS,10bR)-Noroxomaritidine <=> Maritinamine
   enzyme: no enzyme assigned
   note: natural substrates
   ids: 
657. (4aS,10bR)-Noroxomaritidine <=> (-)-8-Demethylmaritidine
   enzyme: no enzyme assigned
   note: natural substrates
   ids: 
658. (-)-8-Demethylmaritidine <=> Vittatine
   enzyme: no enzyme assigned
   note: natural substrates
   ids: 
659. Vittatine <=> Haemanthamine
   enzyme: no enzyme assigned
   note: natural substrates, multi-step reaction
   ids: 
660. Carmofur <=> 5-FU
   enzyme: no enzyme assigned
   note: natural substrates
   ids: 
661. 2-Hydroxyethyl-CoM <=> Acetyl-CoA
   enzyme: no enzyme assigned
   note: natural substrates
   ids: 
662. 2-Chloro-2-hydroxyethyl-CoM <=> Acetyl-CoA
   enzyme: no enzyme assigned
   note: natural substrates
   ids: 
663. 12,18-Didecarboxysiroheme <=> Fe-coproporphyrin III
   enzyme: no enzyme assigned
   note: natural substrates
   ids: 
664. 4-Dimethylallyl-L-abrine <=> Chanoclavine-I
   enzyme: no enzyme assigned
   note: natural substrates
   ids: 
665. Coniferyl alcohol <=> (+)-Pinoresinol
   enzyme: no enzyme assigned
   note: natural substrates
   ids: 
666. Deoxypodophyllotoxin <=> Podophyllotoxin
   enzyme: no enzyme assigned
   note: natural substrates
   ids: 
667. Crocetin dialdehyde <=> Crocetin
   enzyme: no enzyme assigned
   note: natural substrates
   ids: 
668. (3S)-3-Hydroxycyclocitral <=> Picrocrocin
   enzyme: no enzyme assigned
   note: natural substrates
   ids: 
669. Picrocrocin <=> Safranal
   enzyme: no enzyme assigned
   note: natural substrates
   ids: 
670. Psilocybin <=> Psilocin
   enzyme: no enzyme assigned
   note: natural substrates
   ids: 
671. Coniferyl alcohol <=> (-)-Pinoresinol
   enzyme: no enzyme assigned
   note: natural substrates
   ids: 
672. beta-Carotene <=> Echinenone
   enzyme: no enzyme assigned
   note: natural substrates
   ids: 
673. Echinenone <=> Canthaxanthin
   enzyme: no enzyme assigned
   note: natural substrates
   ids: 
674. 1,4-Dihydroxy-2-naphthoate <=> 2-Carboxy-1,4-naphthoquinone
   enzyme: no enzyme assigned
   note: natural substrates
   ids: 
675. L-gamma-Glutamyl-(3R)-L-beta-ethynylserine + H2O <=> L-beta-Ethynylserine + L-Glutamate
   enzyme: no enzyme assigned
   note: natural substrates
   ids: 
676. Dihydrolipoylprotein + Lipoyl-carrier protein E2 <=> Glycine cleavage system H + Enzyme N6-(dihydrolipoyl)lysine
   enzyme: no enzyme assigned
   note: natural substrates, protein
   ids: 
677. ATP + Dihydrolipoate <=> Dihydrolipoyl-AMP + Diphosphate
   enzyme: no enzyme assigned
   note: natural substrates
   ids: 
678. Dihydrolipoyl-AMP + Lipoyl-carrier protein E2 <=> Enzyme N6-(lipoyl)lysine + AMP + 2 H+
   enzyme: no enzyme assigned
   note: natural substrates, protein
   ids: 
679. Lipoyl-AMP + Lipoyl-carrier protein E2 <=> Enzyme N6-(lipoyl)lysine + AMP
   enzyme: no enzyme assigned
   note: natural substrates, protein
   ids: 
680. UDP-2-acetamido-4-dehydro-2,6-dideoxyglucose <=> UDP-2-acetamido-2,6-dideoxy-alpha-D-galactose
   enzyme: no enzyme assigned
   note: natural substrates
   ids: 
681. UDP-2-acetamido-4-amino-2,4,6-trideoxy-alpha-D-glucose + D-Alanine <=> UDP-2-acetamido-4-(D-alanylamino)-2,4,6-trideoxy-alpha-D-glucopyranose + H2O
   enzyme: no enzyme assigned
   note: natural substrates
   ids: 
682. UDP-N-acetyl-beta-L-fucosamine <=> UDP-2,6-dideoxy-2-acetamidino-beta-L-galactose
   enzyme: no enzyme assigned
   note: natural substrates
   ids: 
683. UDP-2,3-diacetamido-2,3-dideoxy-alpha-D-mannuronate <=> UDP-2,3-dideoxy-2-acetamido-3-acetamidino-alpha-D-mannuronic acid
   enzyme: no enzyme assigned
   note: natural substrates
   ids: 
684. 8-Methyl-6-nonenoic acid <=> (6E)-8-Methylnon-6-enoyl-CoA
   enzyme: no enzyme assigned
   note: natural substrates
   ids: 
685. [Glycine cleavage system H]-N6-octanoyl-L-lysine <=> Dihydrolipoylprotein
   enzyme: no enzyme assigned
   note: natural substrates, protein
   ids: 
686. 12,18-Didecarboxysiroheme <=> Dihydro-heme d1
   enzyme: no enzyme assigned
   note: natural substrates
   ids: 
687. Heptaprenylglyceryl phosphate + H2O <=> Heptaprenylglycerol + Orthophosphate
   enzyme: no enzyme assigned
   note: natural substrates
   ids: 
688. Phosphatidylethanolamine + alpha-D-Man6P(EtN)-(1->2)-alpha-D-Man-(1->6)-alpha-D-Man2P(EtN)-(1->4)-alpha-D-GlcN-(1->6)-Ino(acyl)-P <=> 1,2-Diacyl-sn-glycerol + G13152
   enzyme: no enzyme assigned
   note: natural substrates, generic
   ids: 
689. UDP-N-acetyl-D-glucosamine + T antigen <=> UDP + beta-D-GlcNAc-(1->3)-beta-D-Gal-(1->3)-alpha-D-GalNAc-1-Ser/Thr
   enzyme: no enzyme assigned
   note: natural substrates, generic
   ids: 
690. S-Methyl-1-thio-D-xylulose 5-phosphate <=> Methanethiol
   enzyme: no enzyme assigned
   note: natural substrates
   ids: 
691. Phosphatidylglycerol + GalGlc-DAG <=> 1,2-Diacyl-sn-glycerol + GroP-Gal-Glc-DAG
   enzyme: no enzyme assigned
   note: natural substrates, generic
   ids: 
692. n beta-GlcNAc-P-undecaprenol + Polyglycerolphosphate lipoteichoic acid <=> n di-trans,poly-cis-Undecaprenyl phosphate + alpha-D-GlcNAc-(1->2)-[[3)]-Gro-1-P-]n-(->3)-Gro-1-P-(->6)-beta-D-Glc-(1->6)-beta-D-Glc-(1->3)-D-AG
   enzyme: no enzyme assigned
   note: natural substrates, generic, polymer
   ids: 
693. n Phosphatidylglycerol + GroP-Gal-Glc-DAG <=> n 1,2-Diacyl-sn-glycerol + Polyglycerolphosphate lipoteichoic acid
   enzyme: no enzyme assigned
   note: natural substrates, generic
   ids: 
694. UDP-D-galactose + di-trans,poly-cis-Undecaprenyl phosphate <=> UDP + Und-P-Gal
   enzyme: no enzyme assigned
   note: natural substrates, generic, polymer
   ids: 
695. n Und-P-Gal + Polyglycerolphosphate lipoteichoic acid <=> n di-trans,poly-cis-Undecaprenyl phosphate + [3)-[alpha-D-Gal-(1->2)]-Gro-1-P-]n-(->3)-Gro-1-P-(->6)-alpha-D-Gal-(1->2)-alpha-D-Glc-(1->3)-D-AG
   enzyme: no enzyme assigned
   note: natural substrates, generic, polymer
   ids: 
696. UDP-AATGal + di-trans,poly-cis-Undecaprenyl phosphate <=> alpha-AATGal-1-PP-Und + UMP
   enzyme: no enzyme assigned
   note: natural substrates, generic, polymer
   ids: 
697. CDP-ribitol + beta-D-Glc-(1->3)-alpha-AATGal-1-PP-Und <=> CMP + Rib-ol-5-P-(->6)-beta-D-Glc-(1->3)-alpha-AATGal-1-PP-Und
   enzyme: no enzyme assigned
   note: natural substrates
   ids: 
698. Lysergic acid <=> Ergotamine
   enzyme: no enzyme assigned
   note: natural substrates, multi-step reaction
   ids: 
699. 11-Carbonyl-2beta,20beta-dihydroxycucurbitadienol <=> Cucurbitacin D
   enzyme: no enzyme assigned
   note: natural substrates
   ids: 
700. 11-Carbonyl-2beta,20beta-dihydroxycucurbitadienol <=> Cucurbitacin I
   enzyme: no enzyme assigned
   note: natural substrates
   ids: 
701. 19,25-Dihydroxycucurbitadienol <=> Deacetylcucurbitacin C
   enzyme: no enzyme assigned
   note: natural substrates
   ids: 
702. Coumarin + NADH + H+ <=> Dihydrocoumarin + NAD+
   enzyme: no enzyme assigned
   note: natural substrates
   ids: 
703. Osthenol <=> (+)-Columbianetin
   enzyme: no enzyme assigned
   note: natural substrates
   ids: 
704. Solanidine <=> Solanine
   enzyme: no enzyme assigned
   note: natural substrates
   ids: 
705. Tomatidine <=> Tomatine
   enzyme: no enzyme assigned
   note: natural substrates
   ids: 
706. 5-Methoxybenzimidazole <=> 5-Methoxy-6-methylbenzimidazole
   enzyme: no enzyme assigned
   note: natural substrates
   ids: 
707. Bergamottin <=> Epoxybergamottin
   enzyme: no enzyme assigned
   note: natural substrates
   ids: 
708. Caffeoyl-CoA <=> Esculetin
   enzyme: no enzyme assigned
   note: natural substrates
   ids: 
709. Bergapten <=> Bergamottin
   enzyme: no enzyme assigned
   note: natural substrates
   ids: 
710. Epoxybergamottin <=> 6',7'-Dihydroxybergamottin
   enzyme: no enzyme assigned
   note: natural substrates
   ids: 
711. (2E)-3-(4-Hydroxyphenyl)-2-isocyanoprop-2-enoate <=> Paerucumarin
   enzyme: no enzyme assigned
   note: natural substrates, multi-step reaction
   ids: 
712. Xanthotoxol <=> 5,8-Dihydroxypsoralen
   enzyme: no enzyme assigned
   note: natural substrates
   ids: 
713. Bergaptol <=> 5,8-Dihydroxypsoralen
   enzyme: no enzyme assigned
   note: natural substrates
   ids: 
714. 5,8-Dihydroxypsoralen <=> 8-Hydroxybergapten
   enzyme: no enzyme assigned
   note: natural substrates
   ids: 
715. 5,8-Dihydroxypsoralen <=> 5-Hydroxyxanthotoxin
   enzyme: no enzyme assigned
   note: natural substrates
   ids: 
716. Bergapten <=> 8-Hydroxybergapten
   enzyme: no enzyme assigned
   note: natural substrates
   ids: 
717. 8-Hydroxybergapten <=> Isopimpinellin
   enzyme: no enzyme assigned
   note: natural substrates
   ids: 
718. Psoralen <=> 5,8-Dihydroxypsoralen
   enzyme: no enzyme assigned
   note: natural substrates
   ids: 
719. n Phosphatidylglycerol + GroP-Glc2DAG <=> n 1,2-Diacyl-sn-glycerol + Polyglycerolphosphate lipoteichoic acid
   enzyme: no enzyme assigned
   note: natural substrates, generic
   ids: 
720. Cho-P-(->6)-[[4)]-alpha-D-GalNAc-(1->3)-[Cho-P-(->6)]-beta-D-GalNAc-(1<->1)-Rib-ol-5-P-(->6)-beta-D-Glc-(1->3)-alpha-AATGal-(1->]n-(1->4)-[Cho-P-(->6)]-alpha-D-GalNAc-(1->3)-[Cho-P-(->6)]-beta-D-GalNAc-(1<->1)-Rib-ol-5-P-(->6)-beta-D-Glc-(1->3)-alpha-AATGal-1-PP-Und + alpha-Glc-DAG <=> Cho-P-(->6)-[[4)]-alpha-D-GalNAc-(1->3)-[Cho-P-(->6)]-beta-D-GalNAc-(1<->1)-Rib-ol-5-P-(->6)-beta-D-Glc-(1->3)-alpha-AATGal-(1->]n-(1->4)-[Cho-P-(->6)]-alpha-D-GalNAc-(1->3)-[Cho-P-(->6)]-beta-D-GalNAc-(1<->1)-Rib-ol-5-P-(->6)-beta-D-Glc-(1->3)-beta-AATGal-(1->3)-alpha-D-Glc-(1->3)-D-AG + di-trans,poly-cis-Undecaprenyl diphosphate
   enzyme: no enzyme assigned
   note: natural substrates, generic, polymer
   ids: 
721. Littorine <=> Hyoscyamine aldehyde
   enzyme: no enzyme assigned
   note: natural substrates
   ids: 
722. 2 p-Coumaroylagmatine <=> Hordatine A
   enzyme: no enzyme assigned
   note: natural substrates
   ids: 
723. 2 Feruloylagmatine <=> Hordatine B
   enzyme: no enzyme assigned
   note: natural substrates
   ids: 
724. D-Lysine <=> 6-Amino-2-oxohexanoate
   enzyme: no enzyme assigned
   note: natural substrates
   ids: 
725. L-2-Aminoadipate 6-semialdehyde <=> L-2-Aminoadipate
   enzyme: no enzyme assigned
   note: natural substrates
   ids: 
726. ATP + D-ribopyranose + H2O = ADP + phosphate + D-ribopyranose + H+
   enzyme: no enzyme assigned
   note: natural substrates
   ids: MetaCyc ABC-28-RXN
727. 3-hydroxypropenoate = propynoate + H2O
   enzyme: no enzyme assigned
   note: natural substrates
   ids: MetaCyc ACETYLENECARBOXYLATE-HYDRATASE-RXN
728. choline + Na+ = choline + Na+
   enzyme: no enzyme assigned
   note: natural substrates
   ids: MetaCyc ACH1-RXN
729. acetylcholine = acetylcholine
   enzyme: no enzyme assigned
   note: natural substrates
   ids: MetaCyc ACH3-RXN
730. (3E)-3-nonenal + dioxygen = 4-hydroperoxyoctadeca-t-2-nonenal
   enzyme: no enzyme assigned
   note: natural substrates
   ids: MetaCyc CISTRANON-RXN
731. reduced b-type cytochrome + oxidized d-type cytochrome = oxidized b-type cytochrome + reduced d-type cytochrome
   enzyme: no enzyme assigned
   note: natural substrates, generic, protein
   ids: MetaCyc CYTD-RED-RXN
732. [reduced DsbD protein] + [oxidized DsbC protein] = [oxidized DsbD protein] + [reduced DsbC protein]
   enzyme: no enzyme assigned
   note: The reduction of DsbC proceeds by a disulfide relay. DsbD contains 3 redox active disulfide motifs termed α (C122-C128), β (C182-C304) and γ (C480-C483). Electrons derived from the oxidation of thioredoxin are transferred via DsbD to reduce the oxidized form of DsbC. The relay proceeds via the following sub-reactions which are not specifically shown:a reduced thioredoxin  + DsbDβ-oxidized → an oxidized thioredoxin + DsbDβ-reducedDsbDβ-reduced + DsbDγ-oxidized → DsbDβ-oxidized + DsbDγ-reducedDsbDγ-reduced + DsbDα-oxidized → DsbDγ-oxidized + DsbDα-reducedDsbDα-reduced + DsbCoxidized → DsbDα-oxidized + DsbCreduced; natural substrates, generic, protein
   ids: MetaCyc DSBDC-RXN
733. reduced flavoprotein (FADH2) + oxidized iron-sulfur protein = oxidized flavoprotein (FAD) + reduced iron-sulfur protein + H+
   enzyme: no enzyme assigned
   note: natural substrates, generic, protein
   ids: MetaCyc FAD-OX-RXN
734. NADPH + oxidized flavoprotein (FAD) + H+ = NADP+ + reduced flavoprotein (FADH2)
   enzyme: no enzyme assigned
   note: natural substrates, generic, protein
   ids: MetaCyc FAD-RED-RXN
735. NADH + oxidized flavoprotein (FAD) + H+ = NAD+ + reduced flavoprotein (FADH2)
   enzyme: no enzyme assigned
   note: natural substrates, generic, protein
   ids: MetaCyc FAD-RED-RXN_WOP
736. Red-FMNH2-Flavoproteins + iron-sulfur protein = Ox-FMN-Flavoproteins + H+ + reduced iron-sulfur protein
   enzyme: no enzyme assigned
   note: natural substrates, generic, protein
   ids: MetaCyc FMN-OX-RXN
737. NADPH + Ox-FMN-Flavoproteins + H+ = NADP+ + Red-FMNH2-Flavoproteins
   enzyme: no enzyme assigned
   note: natural substrates, generic, protein
   ids: MetaCyc FMN-RED-RXN
738. NADH + Ox-FMN-Flavoproteins + H+ = NAD+ + Red-FMNH2-Flavoproteins
   enzyme: no enzyme assigned
   note: natural substrates, generic, protein
   ids: MetaCyc FMN-RED-RXN_WOP
739. S-sulfo-L-cysteine + glutathione + H2O + oxidized electron carrier = (glutathion-S-yl)-L-cysteine + sulfate + H+ + reduced two electron carrier
   enzyme: no enzyme assigned
   note: natural substrates, generic
   ids: MetaCyc GSCYSSYN-RXN
740. (RS)-linalool + reduced [NADPH-hemoprotein reductase] + dioxygen = (6E)-8-hydroxylinalool + oxidized [NADPH-hemoprotein reductase] + H2O
   enzyme: no enzyme assigned
   note: A heme-thiolate protein (P-450). The secondary electron donor is a specific [2Fe-2S] ferredoxin from the same bacterial strain.; natural substrates, generic, protein
   ids: MetaCyc LINALOOL-8-MONOOXYGENASE-RXN
741. maltohexaose + maltose = maltoheptaose + D-glucopyranose
   enzyme: no enzyme assigned
   note: natural substrates
   ids: MetaCyc MALTODEG-RXN
742. methanol + tetrahydrosarcinapterin = 5-methyl-tetrahydrosarcinapterin + H2O
   enzyme: no enzyme assigned
   note: natural substrates
   ids: MetaCyc METHTRANSBARK-RXN
743. H+ + e- = H2
   enzyme: no enzyme assigned
   note: natural substrates
   ids: MetaCyc MVHMETH-RXN,RXN0-5255
744. (3E)-3-nonenal = (E)-2-nonen-1-al
   enzyme: no enzyme assigned
   note: natural substrates
   ids: MetaCyc NONENAL-RXN
745. L-aspartate + dioxygen + glycerone phosphate = H+ + quinolinate + phosphate + hydrogen peroxide + H2O
   enzyme: no enzyme assigned
   note: natural substrates
   ids: MetaCyc QUINOLINATE-SYNTHE-MULTI-RXN
746. trithionate + reduced two electron carrier = thiosulfate + oxidized electron carrier + sulfite + H+
   enzyme: no enzyme assigned
   note: natural substrates, generic
   ids: MetaCyc R186-RXN
747. trans-homoaconitate + H2O = (2S)-homocitrate
   enzyme: no enzyme assigned
   note: natural substrates
   ids: MetaCyc R206-RXN